Pathway figure: MEF2 signaling and human diseases
Paper: MEF2 signaling and human diseases. Xiao Chen, et al. Oncotarget. 2017 Dec 19;8(67):112152-112165. PMC5762387, F3
Text mining of the figure suggests these Homo sapiens genes: AKT1, AKT2, AKT3, PIK3CA, PIK3CB, PIK3CD, PIK3CG, PIK3R3, PIK3R4, PIK3R5, PIK3R6, PIK3R1, PIK3R2, SGSM3, WNT1, WNT2, WNT2B, WNT3, WNT3A, WNT4, WNT6, WNT7A, WNT7B, WNT8A, WNT8B, WNT9A, WNT9B, WNT10A, WNT10B, WNT11, WNT16, WNT5A, WNT5B, MEF2A, MYEF2, MEF2C, MEF2D, MEF2B, SS18L1, SPACA9, SPG21

Caption: The microRNAs and signaling pathways such as Ca2+ signaling pathway, MAP Kinase signaling pathways, Wnt signaling pathway, PI3K/Akt signaling pathway, etc. can activate MEF2. This interaction between MEF2 proteins and signals ubiquitously exist in many types of cells and tissues.
